STAG3L4 (Homo sapiens): relations recorded in Comparative Toxicogenomics Database
Gene-to-gene relations here were derived automatically, often by joining two papers through a shared chemical. They need not mean that one gene acts on the other.

STAG3L4 has its expression controlled by NOG [PMID 27188386].
STAG3L4 is affected by N,N-diethyl-m-toluamide [PMID 28991164]; Vitamin E [PMID 19244175]; aflatoxin B1 [PMID 27153756]; all-trans-retinoic acid [PMID 33167477]; butanal [PMID 26079696]; copper(II) sulfate [PMID 19549813]; dorsomorphin [PMID 27188386]; doxorubicin [PMID 29803840]; ethyl methanesulfonate [PMID 23649840]; fipronil [PMID 28991164]; levonorgestrel [PMID 19074003]; methyl methanesulfonate [PMID 23649840]; methylarsonous acid [PMID 23487506]; pentanal [PMID 26079696]; silicon dioxide [PMID 25351596]; testosterone undecanoate [PMID 19074003]; trichostatin A [PMID 24935251]; valproic acid [PMID 23179753, 25979313, 26272509, 27188386, 28001369].